The Inhibitor of Protein Kinase (IPK) Family (TC 8.C.9)
=======================================================

Transporter Classification Database family. Class 8: Accessory Factors Involved in Transport; subclass 8.C: Non-ribosomally synthesized toxins that target channels and carriers.

The Inhibitor of Protein Kinase (IPK) Family A wide variety of peptide macrocyclic compounds, forexample, indolocarbazoles, (Restituyo et al. 2015) are effective inhibitors of many protein kinases because they bind to the ATP binding sites of the kinases. They include V-Src, Thr/Ser kinases, PKCs, cyclic AMP-dependent kinases, checkpoint kinases, etc (Yogarajah and Stone 2018). These compounds include staurosporine, midostaurin, wortmannin, quercetin, myricetin, Ly294002 and many others (Stone et al. 2018). They influence the ionic compositions of mitochondria and the cytoplasm and seem to dissipate the mitochondrial membrane potential (Arrebola et al. 2005). They may do so by direct or indirect means. Several of them have been used as anticancer drugs (Yogarajah and Stone 2018). Some of these drugs are made by Streptomyces species such as Streptomyces clavuligerus which makes staurosporine (Nakano and Omura 2009).